Text mining of the figure suggests these Homo sapiens genes: PLN, HRC, S100A1

Caption: Schematic representation of the proteins involved in Ca2+ handling in the cardiomyocyte. Targets of the Ca2+/Calmodulin kinase signaling pathway are depicted with dotted red arrows. Targets of the protein kinase A signaling pathway are depicted with dotted black arrows. LTCC indicates the L-type Ca2+ channel; NCX, sodium-calcium exchanger; β-AR, β-adrenergic receptor; AT2R, angiotensin 2 receptor; CaM, calmodulin; CaMKII, Ca2+/Calmodulin-dependent kinase; cAMP, cyclic AMP; PKA, protein kinase A; PP1, protein phosphatase 1; RyR, ryanodine receptor; CSQ, calsequestrin; SERCA, sarcoendoplasmic reticulum Ca2+-ATPase; PLN, phospholamban; SR, sarcoplasmic reticulum; HRC, histidine-rich Ca2+ binding protein; S100A1, S100 Ca2+ binding protein; Cal2, Calstabin 2. Created in BioRender. Redel-traub, G. (2025)
Paper: Targeting calcium regulation for heart failure and arrhythmia therapeutics – a critical review. Gabriel Redel-Traub, et al. Circulation. 2025 Sep 30;152(13). PMC12554249, F1
Pathway figure: Excitation-contraction coupling and calcium cycling proteins in the cardiomyocyte
